Lignoceroyl-ACPs (cpd27404) in ModelSEED biochemistry

formula C38H72N3O9PR2S, charge 0; SMILES *[NH2+][C@@H](COP(=O)([O-])OCC(C)(C)[C@@H](O)C(=O)NCCC(=O)NCCSC(=O)CCCCCCCCCCCCCCCCCCCCCCC)C(*)=O

Synonyms: a lignoceroyl-[acp]

MetaCyc Lignoceroyl-ACPs

Formed in:
- NADH + H+ + a trans-tetracos-2-enoyl-[acp] <=> NAD + Lignoceroyl-ACPs (rxn26674, EC 2.3.1.-)
Consumed in:
- H+ + Malonyl-CoA + Lignoceroyl-ACPs <=> CoA + CO2 + 3-oxo-cerotoyl-ACPs (rxn20830, EC 2.3.1.-)